Notochord development enabled by vwa8 Drer
Organism: Danio rerio
Type: Gene Ontology causal activity model
Gene products: vwa8

Activities:
1. activity of vwa8 [mutant phenotype: PMID 34660594]
   is causally upstream of or within notochord development [mutant phenotype: PMID 34660594]
Other statements:
- molecular_function
- notochord development
- vwa8